A KEGG ortholog group

Functional classification:
- KEGG Orthology (KO) > Brite Hierarchies > Protein families: metabolism > Peptidases and inhibitors
- Peptidases and inhibitors > Metallo peptidases > Family M36: fungalysin family

This ortholog is extracellular elastinolytic metalloproteinase.
KEGG ortholog K01417
Symbol: MEP
EC: 3.4.24.-

References:
- Sirakova TD et al. Molecular cloning and sequencing of the cDNA and gene for a novel elastinolytic metalloproteinase from Aspergillus fumigatus and its expression in Escherichia coli. Infect Immun 62:4208-18 (1994) PMID:7927676
